# NiaR regulon

Organism: Thermotoga petrophila RKU-1
Source: RegPrecise 3
Regulator type: Transcription factor
Regulation mode: repressor
Size: 5 genes in 2 operons
Method: comparative genomics reconstruction; positions are relative to the first gene's start codon

Regulated operons:
Operon niaR-niaP
  Site: TTTACAGCAGGTGTAAA at -36 (score 6.9)
  niaR (Tpet_1190): NAD biosynthesis transcription regulator, HTH_11 family
  niaP (Tpet_1189): Niacin transporter NiaP
Operon nadB-nadA-nadC
  Site: TTTACAGCAGGTGTAAA at -39 (score 6.9)
  nadB (Tpet_1148): L-aspartate oxidase (EC 1.4.3.16)
  nadA (Tpet_1147): Quinolinate synthase A (EC 2.5.1.72)
  nadC (Tpet_1146): Nicotinate-nucleotide carboxylatingpyrophosphorylase (EC 2.4.2.19)

Biological process: NAD biosynthesis
Effector: Niacin
Regulator family: NiaR
Regulator locus tag: Tpet_1190
Regulog: NiaR - Thermotogales
